fosab (ZFIN:ZDB-GENE-031222-4)
Organism: Danio rerio
Type: Gene Ontology causal activity model

Annotated activities:
- fosab acts causally upstream of or within cardiac muscle tissue regeneration [genetic interaction: PMID 26628091]
- fosab acts causally upstream of or within hematopoietic stem cell differentiation [genetic interaction: PMID 25006126]
- fosab acts causally upstream of or within multicellular organismal response to stress [expression pattern: PMID 25748166]
Other statements:
- fosab (contributes to double-stranded DNA binding) [direct assay: PMID 16000406]